A KEGG ortholog group

The ortholog described above: small nucleolar RNA SNORA56
KEGG ortholog K14912
Symbol: SNORA56, ACA56

Genes in model organisms
- Homo sapiens (human): SNORA56
